Organism: Rhizobium meliloti (strain 1021) (Ensifer meliloti) (Sinorhizobium meliloti)

Sub-pathway: D-alanine from L-alanine
Step 1 of 1: Alanine racemase, gene alr (R01127), UniProt Q92R07, EC 5.1.1.1
  L-alanine = D-alanine [RHEA:20249]
  Cofactors: pyridoxal 5'-phosphate
  Evidence for the pathway: by sequence model

Pathway: D-alanine biosynthesis (amino-acid biosynthesis) in Rhizobium meliloti (strain 1021) (Ensifer meliloti) (Sinorhizobium meliloti).
